EC 1.3.7.8: benzoyl-CoA reductase

Class: Oxidoreductases (EC 1.-.-.-) > Acting on the CH-CH group of donors (EC 1.3.-.-) > With an iron-sulfur protein as acceptor (EC 1.3.7.-)
Reaction catalysed:
- cyclohexa-1,5-diene-1-carbonyl-CoA + oxidized 2[4Fe-4S]-[ferredoxin] + 2 ADP + 2 phosphate = reduced 2[4Fe-4S]-[ferredoxin] + benzoyl-CoA + 2 ATP + 2 H2O
Rhea reactions: cyclohexa-1,5-diene-1-carbonyl-CoA + oxidized 2[4Fe-4S]-[ferredoxin] + 2 ADP + 2 phosphate = reduced 2[4Fe-4S]-[ferredoxin] + benzoyl-CoA + 2 ATP + 2 H2O (RHEA:30199); A + NH4(+) + 2 ADP + 2 phosphate + H(+) = hydroxylamine + AH2 + 2 ATP + H2O (RHEA:30723)
Comments:
- Inactive toward aromatic acids that are not CoA esters but will also catalyze the reaction: NH3 + acceptor + 2 ADP + 2 phosphate = hydroxylamine + reduced acceptor + 2 ATP + H2O.
- In the presence of reduced acceptor, but in the absence of oxidizable substrate, the enzyme catalyzes the hydrolysis of ATP to ADP plus phosphate.
- Formerly EC 1.3.99.15.
Cofactors recorded on its proteins: [4Fe-4S] cluster (2), iron-sulfur cluster (2), an oxidized flavin (2)

Swiss-Prot proteins (4 in 1 organisms):
- Thauera aromatica: bcrA (O87876), bcrB (O87875), bcrC (O87874), bcrD (O87877)
